Type: protein
Organism: Homo sapiens

Curated causal relations that act on it:
- EP300 (Histone acetyltransferase p300) up-regulates [this protein] by acetylation.
  Evidence (PMID 16207715; Homo sapiens): [this protein] and plagl2 are also regulated by acetylation. They are acetylated and activated by p300 and deacetylated and repressed by hdac7.
- Ub:E2 (complex: E2 conjugating enzyme, Ubiquitin) up-regulates the activity of [this protein] by ubiquitination.
  Evidence (PMID 34199813; Homo sapiens): The ubiquitination process is mediated sequentially by three classes of enzymes consisting of a Ub-activating enzyme E1, a Ub-conjugating enzyme E2, and a Ub ligase E3. Ub is first activated by E1 in an adenosine 5′-triphosphate (ATP)-dependent manner t
- HDAC7 (Histone deacetylase 7) down-regulates [this protein] by deacetylation.
  Evidence (PMID 16207715; Homo sapiens): [this protein] and plagl2 are also regulated by acetylation. They are acetylated and activated by p300 and deacetylated and repressed by hdac7.
- UBE2I (SUMO-conjugating enzyme UBC9) down-regulates [this protein] by sumoylation at Lys263 (CNVSVPIkDELLPVM), Lys244 (NQELLKVkTEPVDFL).
  Evidence (PMID 15208321; Homo sapiens): Sumoylation decreases the transcriptional activity of [this protein] / [this protein] is sumoylated at 2 specific lysine residues (lys-244 and lys-263)

Regulated entity: PLAG1
Identifier: Q6DJT9
Protein name: Zinc finger protein PLAG1